Sphingolipid biosynthesis in Rattus norvegicus (Rat)

Class: Membrane lipid metabolism

Member: Sphingolipid delta(4)-desaturase/C4-monooxygenase DES2, gene Degs2, UniProt Q564G3, EC 1.14.18.5, 1.14.19.17
  a dihydroceramide + 2 Fe(II)-[cytochrome b5] + O2 + 2 H(+) = a phytoceramide + 2 Fe(III)-[cytochrome b5] + H2O [RHEA:55808]
  an N-acylsphinganine + 2 Fe(II)-[cytochrome b5] + O2 + 2 H(+) = an N-acylsphing-4-enine + 2 Fe(III)-[cytochrome b5] + 2 H2O [RHEA:46544]
  N-octanoylsphinganine + 2 Fe(II)-[cytochrome b5] + O2 + 2 H(+) => N-octanoyl-4-hydroxysphinganine + 2 Fe(III)-[cytochrome b5] + H2O [RHEA:43116]
  an N-acylsphinganine + 2 Fe(II)-[cytochrome b5] + O2 + 2 H(+) => an N-acyl-(4R)-4-hydroxysphinganine + 2 Fe(III)-[cytochrome b5] + H2O [RHEA:46364]
  Location: Endoplasmic reticulum membrane; Multi-pass membrane protein
